Interconversion of 2-phosphoglycerate and 3-phosphoglycerate: reactions of human microbiome metabolites

Source: MiMeDB, the Microbial Metabolites Database

Reactions (main precursor => main product):
3-Phosphoglyceric acid => 2-Phospho-D-glyceric acid; enzyme: 2,3-bisphosphoglycerate-dependent phosphoglycerate mutase; found in 1 microbe, among them Escherichia coli; source PathBank